Proposed mechanisms for fucoidan-mediated inhibition of osteoclastogenesis
Fucoidan Prevents RANKL-Stimulated Osteoclastogenesis and LPS-Induced Inflammatory Bone Loss via Regulation of Akt/GSK3β/PTEN/NFATc1 Signaling Pathway and Calcineurin Activity. Sheng-Hua Lu, et al. Mar Drugs. 2019 Jun;17(6):345. PMC6627629, F6

Proposed mechanisms for fucoidan-mediated inhibition of osteoclastogenesis. During RANKL stimulation, fucoidan inhibits Akt phosphorylation leading to GSK3 and PTEN activation, and calcium/calcineurin cascade, which ultimately suppresses nuclear translocation of NFATc1 and osteoclastogenesis-related gene expression, which in turn attenuates osteoclast differentiation.

Text mining of the figure suggests these Homo sapiens genes: PTEN, GSK3B, NFATC1
Text mining of the figure suggests these Mus musculus genes: Pten, Gsk3b, Nfatc1
